Biosynthesis of lactocyclicin Q in Lactococcus sp. QU 12

Organism: Lactococcus sp. QU 12 (NCBI taxon 564837)
Biosynthetic class: ribosomal, unmodified
Locus: AB462499.1
Annotation: completeness unknown, quality questionable.

Compounds
- lactocyclicin Q: bioactivity: antibacterial at 0.015 micromolar, antibacterial at 0.031 micromolar, antibacterial at 0.064 micromolar

Genes, in cluster order
- lycQ (BAH29711.1; 63 aa, + strand): lactocyclicin Q

References: PMID 19139222, doi:10.1128/aem.02299-08